Pathway figure: Mechanistic network analysis predicted by Ingenuity Pathway Analysis
Paper: Transcriptional Response of Ovine Lung to Infection with Jaagsiekte Sheep Retrovirus. Anna Eleonora Karagianni, et al. J Virol. 2019 Nov 1;93(21):e00876-19. PMC6803282, F3
Text mining of the figure suggests these Homo sapiens genes: DCN, FN1, TCF7L2, CTNNB1, CREB1, ANGPT2, INHBA, FGFR2, PLAT, TNF, HIF1A, EPAS1, MMP14, SDC4, CSF2, TNFSF10, CXCL12, C6, MMP9, PTHLH, CFB, ATF6, HSP90B1, PRDX2, SLC2A1, CALR, XBP1, HSPA5, CXCL8, HMMR, GAPDH, IGFBP3, SPP1, UBE2C

Caption: Mechanistic network analysis predicted by Ingenuity Pathway Analysis. The figure shows mechanistic network analysis by IPA of genes differentially expressed in experimentally induced OPA compared to mock-infected lung. (A) Neovascularization network. (B) Network for cell viability and tumor growth. The regulators are colored by their predicted activation state: activated (orange) or inhibited (blue). Darker colors indicate higher scores. The edges connecting the nodes are colored orange when leading to activation of the downstream node, blue when leading to its inhibition, and yellow if the findings underlying the relationship are inconsistent with the state of the downstream node. Pointed arrowheads indicate that the downstream node is expected to be activated if the upstream node connected to it is activated, while blunt arrowheads indicate that the downstream node is expected to be inhibited if the upstream node that connects to it is activated.
